Pyrazinamide Action Pathway (SMP0718082)

Organism: Homo sapiens
Category: Metabolite Pathway / Drug Action

Description
The pyrazinamide (PZA) pathway plays a crucial role in the treatment of Mycobacterium tuberculosis infection. Pyrazinamide is a prodrug that requires activation by the bacterial enzyme pyrazinamidase/nicotinamidase (PncA). This enzyme converts PZA into its active form, pyrazinoic acid (POA), which accumulates inside the bacterium. In the acidic environment of infected tissues and within macrophages, POA interferes with several vital processes, including membrane energetics, fatty acid synthesis, and trans-translation, ultimately leading to bacterial death. Mutations in the pncA gene are the primary cause of PZA resistance, as they prevent activation of the drug. Because PZA is uniquely effective against dormant and slowly replicating bacteria in acidic environments, it is an essential component of first-line tuberculosis therapy, helping shorten treatment duration and improve cure rates.

Proteins
Caspase-1 (CASP1, P29466); Fatty acid synthase (FASN, P49327); Importin subunit beta-1 (KPNB1, Q14974); Toll-like receptor 2 (TLR2, O60603); Hepatocyte growth factor-regulated tyrosine kinase substrate (HGS, O14964); Dual specificity protein phosphatase 16 (DUSP16, Q9BY84); Nitric oxide synthase, inducible (NOS2, P35228)

Compounds and other labels in the diagram
1-Phosphatidyl-D-myo-inositol; Acetyl-CoA; Activation; Alcohol; Carboxylate; Cumene hydroperoxide; Cuminyl alcohol; Hydrogen phosphate; Inhibition; Macrophage; Nitric oxide; Oxygen; PIP(18:0/18:3(9Z,12Z,15Z)); Protein; Pyrazinamide; transcriptional regulator

References
PMID 6109855, PMID 17101678, PMID 29770066, PMID 11441107, PMID 16880211, PMID 19362712, PMID 9407053, PMID 9630564, PMID 10861283, PMID 14586399, PMID 11489891, PMID 11214970, PMID 7558036, PMID 7692964, PMID 7682706, PMID 7615630, PMID 7627554